One subsystem of Bordbar2011_HumanErythrocyte_MetabolicNetwork (BioModels MODEL1106080000), a genome-scale metabolic model of Homo sapiens: 4 reactions and 7 genes.

- Flavin adenine dinucleotide oxidized + H2O => AMP + FMN + 2 H+ in the cytoplasm. FAD diphosphatase (EC 3.6.1.18, 3.6.1.9), encoded by EnpP1.1.
- FMN + H2O => Phosphate + Riboflavin in the cytoplasm. acid phosphatase (FMN), encoded by Acp1.3 or Acp1.1 or Acp1.2.
- ATP + Riboflavin => ADP + FMN + H+ in the cytoplasm. riboflavin kinase (EC 2.7.1.26), encoded by Rfk.1.
- ATP + FMN + H+ => Flavin adenine dinucleotide oxidized + Diphosphate in the cytoplasm. FMN adenylyltransferase (EC 2.7.7.2), encoded by FadS.1 or FadS.2.

Subsystem: Riboflavin Metabolism